Automatic matches of the figure's words to Homo sapiens gene names (unchecked): MTOR, PABPC1, MT-TA, ELF2, ELF3, RPS6, ELF4, RPS23, RPS3, RPS16, RPS17, RPS27, RPS25, RPS21, RPS26, SDHB, NDUFA1, SDHD, COX7B, UQCRQ, NDUFA11, NDUFS2, NDUFS5

Caption: Analysis of signaling pathways specific to base:apex comparison. A, Venn diagram comparing overlap of genes identified in the top 3 canonical pathways: eIF2 signaling, mTOR signaling, and regulation of eIF4 and p70S6K signaling. In total, 18 genes were identified in common. B, Schematic of translation initiation with genes/complexes associated with the DEG list identified. Shaded in green are genes that are upregulated in the apex. C, Venn diagram of genes of mitochondrial dysfunction and oxidative phosphorylation. No genes were unique to oxidative phosphorylation. D, Schematic of oxidative phosphorylation. Genes identified in each complex are listed. For (B and D), red indicates genes/complexes that are downregulated, green indicates genes/complexes that are upregulated in the LV apex, and white indicates genes/complexes that are not represented on the DEG list but are important to pathway. DEG indicates differentially expressed gene; EEC, endocardial endothelial cell; eIF, eukaryotic initiation factor; LV, left ventricle; mTOR, mammalian target of rapamycin.
Paper: Integrated Regional Cardiac Hemodynamic Imaging and RNA Sequencing Reveal Corresponding Heterogeneity of Ventricular Wall Shear Stress and Endocardial Transcriptome. Margaret E. McCormick, et al. J Am Heart Assoc. 2016 Apr;5(4):e003170. PMC4859290, Figure 7
Pathway figure: Analysis of signaling pathways specific to base:apex comparison
